(3S)-3-hydroxyacyl-CoA:NAD+ oxidoreductase
KEGG reaction R01778

Equation:
(3S)-3-Hydroxyacyl-CoA + NAD+ <=> 3-Oxoacyl-CoA + NADH + H+

Compounds:
* NAD+ (C00003, C21H28N7O14P2)
* NADH (C00004, C21H29N7O14P2)
* H+ (C00080, H)
* 3-Oxoacyl-CoA (C00264, C24H37N7O18P3SR)
* (3S)-3-Hydroxyacyl-CoA (C00640, C24H39N7O18P3SR)

Substrate-product pairs:
* NAD+ / NADH (RC00001)
* 3-Oxoacyl-CoA / (3S)-3-Hydroxyacyl-CoA (RC00103)

Pathways:
* Fatty acid elongation (map00062)

Modules:
* Fatty acid elongation in mitochondria (M00085)

Enzymes:
* long-chain-3-hydroxyacyl-CoA dehydrogenase (EC 1.1.1.211)
* 3-hydroxyacyl-CoA dehydrogenase (EC 1.1.1.35)

Orthologs:
* 3-hydroxyacyl-CoA dehydrogenase (HADH, K00022): human HADH
* enoyl-CoA hydratase / long-chain 3-hydroxyacyl-CoA dehydrogenase (HADHA, K07515): human HADHA

Comment:
* general reaction
* the enzyme ec 1.1.1.35 has broad specificity to acyl chain-length, while ec 1.1.1.211 is long-chain specific

Cross-references:
* RHEA: 22435
